cyclohexane-1,3-dione hydrolase
Rhea reaction RHEA:16473

Enzyme classification: EC 3.7.1.10, cyclohexane-1,3-dione hydrolase
Equation: cyclohexane-1,3-dione + H2O = 5-oxohexanoate + H(+)
Left side:
- cyclohexane-1,3-dione: CHEBI:17766; formula C6H8O2, charge 0; SMILES O=C1CCCC(=O)C1
- H2O [water]: CHEBI:15377; formula H2O, charge 0; SMILES O
Right side:
- 5-oxohexanoate: CHEBI:12154; formula C6H9O3, charge -1; SMILES CC(=O)CCCC(=O)[O-]
- H(+) [hydron]: CHEBI:15378; formula H, charge 1; SMILES [H+]
Reaction SMILES (left to right): O=C1CCCC(=O)C1.[H]O[H]>>CC(=O)CCCC(=O)[O-].[H+]
Status: approved, chemically balanced.
Gene Ontology function: GO:0047796 cyclohexane-1,3-dione hydrolase activity
Cross-references: MetaCyc CYCLOHEXANE-13-DIONE-HYDROLASE-RXN; KEGG R03211

Literature: PMID:2505723
